gamma-glutamylcysteine
organism not stated, Comparative Toxicogenomics Database, MeSH C017341

Interactions in context:
- GCLC protein results in increased chemical synthesis of gamma-glutamylcysteine (PMID 19073151)
- GSS protein results in increased metabolism of gamma-glutamylcysteine (PMID 19073151)
